Organism: Corynebacteriaceae
Source: RegPrecise 3
Regulator type: RNA regulatory element
Genomes: Corynebacterium jeikeium K411 (3 genes); Corynebacterium kroppenstedtii DSM 44385 (3 genes)

Regulated gene orthologs, most conserved first:
- gcvP (Glycine dehydrogenase [decarboxylating] (glycine cleavage system P protein) (EC 1.4.4.2)): 2 of 2 genomes (jk0209, ckrop_0298)
- gcvT (Aminomethyltransferase (glycine cleavage system T protein) (EC 2.1.2.10)): 2 of 2 genomes (jk0210, ckrop_0299)
- gcvH (Glycine cleavage system H protein): 2 of 2 genomes (jk0211, ckrop_0300)

Regulog: Glycine - Corynebacteriaceae
Biological process: Glycine metabolism
Effector: Glycine
Regulator family: RF00504
